Reactions and enzymes of one metabolic pathway
1. palmitoleoyl-CoA + 2 ferrocytochrome b5 + O2 + 2 H+ = (9Z,12Z)-hexadeca-9,12-dienoyl-CoA + 2 ferricytochrome b5 + 2 H2O
   enzyme: acyl-CoA (9+3)-desaturase (EC 1.14.19.6) [Arabidopsis thaliana FAD2]
   note: natural substrates, protein
   ids: MetaCyc RXN-9616; BRENDA BR51499
2. palmitoyl-CoA + ferrocytochrome b5 + O2 + 2 H+ = palmitoleoyl-CoA + ferricytochrome b5 + 2 H2O
   enzyme: stearoyl-CoA 9-desaturase (EC 1.14.19.1) [Homo sapiens SCD5, SCD; Mus musculus Scd1, Scd2, Scd4; Saccharomyces cerevisiae S288C OLE1]
   note: natural substrates, protein
   ids: MetaCyc RXN-10664; BRENDA BS394945
3. (9Z,12Z)-hexadeca-9,12-dienoyl-CoA + dioxygen + ferrocytochrome b5 + H+ = (9Z,12Z,15Z)-hexadeca-9,12,15-trienoyl-CoA + H2O + ferricytochrome b5
   enzyme: acyl-CoA 15-desaturase (EC 1.14.19.13)
   note: natural substrates, protein
   ids: MetaCyc RXN-9617
4. dihydrosorgoleone + methylated methyl donor = methoxydihydrosorgoleone + demethylated methyl donor
   enzyme:  (EC 2.1.1)
   note: natural substrates, generic
   ids: MetaCyc RXN-11378
5. 5-pentadecatrienyl resorcinol-3-methyl ether + dioxygen + reduced two electron carrier = dihydrosorgoleone + H2O + oxidized electron carrier
   enzyme:  (EC 1)
   note: natural substrates, generic
   ids: MetaCyc RXN-9620
6. dihydrosorgoleone + dioxygen = sorgoleone + H2O + H+
   enzyme: no enzyme assigned
   note: natural substrates
   ids: MetaCyc RXN-9621
7. H+ + (9Z,12Z,15Z)-hexadeca-9,12,15-trienoyl-CoA + malonyl-CoA = 5-pentadecatrienyl resorcinol + coenzyme A + CO2
   enzyme:  (EC 2.3.1)
   note: natural substrates
   ids: MetaCyc RXN-9618
8. S-adenosyl-L-methionine + 5-pentadecatrienyl resorcinol = H+ + 5-pentadecatrienyl resorcinol-3-methyl ether + S-adenosyl-L-homocysteine
   enzyme:  (EC 2.1.1)
   note: natural substrates
   ids: MetaCyc RXN-9619
Gene names in square brackets are Swiss-Prot proteins with that EC number.

Pathway: sorgoleone biosynthesis (MetaCyc pathway; reactions matched in BKMS-react)